AMP biosynthesis via salvage pathway in Staphylococcus aureus (strain MSSA476)

Class: Purine metabolism

Sub-pathway: AMP from ADP
Step 1 of 1: Adenylate kinase, gene adk (SAS2120), UniProt Q6G792, EC 2.7.4.3
  AMP + ATP = 2 ADP [RHEA:12973]
  Location: Cytoplasm
  Function: Catalyzes the reversible transfer of the terminal phosphate group between ATP and AMP. Plays an important role in cellular energy homeostasis and in adenine nucleotide metabolism.
  Evidence for the pathway: by sequence model

Sub-pathway: AMP from adenine
Step 1 of 1: Adenine phosphoribosyltransferase, gene apt (SAS1571), UniProt Q6G8T4, EC 2.4.2.7
  AMP + diphosphate = 5-phospho-alpha-D-ribose 1-diphosphate + adenine [RHEA:16609]
  Location: Cytoplasm
  Function: Catalyzes a salvage reaction resulting in the formation of AMP, that is energically less costly than de novo synthesis.
  Evidence for the pathway: by sequence model
